Organism: Gallus gallus
Source: PhosphoSitePlus kinase-substrate dataset
Notation: residue and position, then seven residues on each side, with modifiable residues in lower case

Substrates (1):
- MYLK (myosin light chain kinase): S140 KTPGGRLsVPPVEHR (in vitro, human kinase); S149 PPVEHRPsIWGESPP (in vitro, human kinase)

Kinase: AURKB (aurora kinase B)
